Methoxamine
Rattus norvegicus, Comparative Toxicogenomics Database, MeSH D008729

Methoxamine results in increased secretion of protein:
- Crh (PMID 7816204)

Interactions in context:
- Pregnanolone inhibits the reaction [Methoxamine results in increased secretion of CRH protein] (PMID 7816204)
- [Carbon Tetrachloride co-treated with Phenobarbital co-treated with Methoxamine] results in increased expression of PTGS2 protein (PMID 12500202)
- [Carbon Tetrachloride co-treated with Phenobarbital co-treated with Methoxamine] results in increased expression of TBXAS1 protein (PMID 12500202)

Effects on cell and tissue processes:
- Methoxamine results in increased gluconeogenesis, in Kidney Cortex (PMID 6255939)
- Acetylcysteine inhibits the reaction [Methoxamine promotes the reaction [Fructose results in increased regulation of blood pressure]], in Cardiovascular System (PMID 15680273)
- Methoxamine promotes the reaction [Fructose results in increased regulation of blood pressure], in Cardiovascular System (PMID 15680273)
- Methoxamine results in increased regulation of blood pressure, in Cardiovascular System (PMID 240283, 7391984)
- 1,3-dimethoxy-5-methyl-2-(3-methyl-6-(1-methylethenyl)-2-cyclohexen-1-yl)benzene inhibits the reaction [3-(5-dimethylcarbamoylpent-1-enyl)-N-(2-hydroxy-1-methylethyl)benzamide inhibits the reaction [Methoxamine results in increased vasoconstriction]], in Mesenteric Arteries (PMID 17891160)
- 1,3-dimethoxy-5-methyl-2-(3-methyl-6-(1-methylethenyl)-2-cyclohexen-1-yl)benzene promotes the reaction [Capsaicin inhibits the reaction [3-(5-dimethylcarbamoylpent-1-enyl)-N-(2-hydroxy-1-methylethyl)benzamide inhibits the reaction [Methoxamine results in increased vasoconstriction]]], in Mesenteric Arteries (PMID 17891160)
- 3-(5-dimethylcarbamoylpent-1-enyl)-N-(2-hydroxy-1-methylethyl)benzamide inhibits the reaction [Methoxamine results in increased vasoconstriction], in Mesenteric Arteries (PMID 17891160)
- AM 251 inhibits the reaction [3-(5-dimethylcarbamoylpent-1-enyl)-N-(2-hydroxy-1-methylethyl)benzamide inhibits the reaction [Methoxamine results in increased vasoconstriction]], in Mesenteric Arteries (PMID 17891160)
- [Apamin co-treated with Charybdotoxin] inhibits the reaction [3-(5-dimethylcarbamoylpent-1-enyl)-N-(2-hydroxy-1-methylethyl)benzamide inhibits the reaction [Methoxamine results in increased vasoconstriction]], in Mesenteric Arteries (PMID 17891160)
- bretylium inhibits the reaction [Dinoprostone promotes the reaction [Methoxamine results in increased vasoconstriction]], in Mesenteric Arteries (PMID 7470747)
- bretylium inhibits the reaction [Dinoprost promotes the reaction [Methoxamine results in increased vasoconstriction]], in Mesenteric Arteries (PMID 7470747)
- Calcium deficiency inhibits the reaction [Methoxamine results in increased vasoconstriction], in Blood Vessels (PMID 6193354)
- Calcium promotes the reaction [Methoxamine results in increased vasoconstriction], in Blood Vessels (PMID 6193354)
- Capsaicin inhibits the reaction [3-(5-dimethylcarbamoylpent-1-enyl)-N-(2-hydroxy-1-methylethyl)benzamide inhibits the reaction [Methoxamine results in increased vasoconstriction]], in Mesenteric Arteries (PMID 17891160)
- Capsaicin promotes the reaction [1,3-dimethoxy-5-methyl-2-(3-methyl-6-(1-methylethenyl)-2-cyclohexen-1-yl)benzene inhibits the reaction [3-(5-dimethylcarbamoylpent-1-enyl)-N-(2-hydroxy-1-methylethyl)benzamide inhibits the reaction [Methoxamine results in increased vasoconstriction]]], in Mesenteric Arteries (PMID 17891160)
- capsazepine inhibits the reaction [3-(5-dimethylcarbamoylpent-1-enyl)-N-(2-hydroxy-1-methylethyl)benzamide inhibits the reaction [Methoxamine results in increased vasoconstriction]], in Mesenteric Arteries (PMID 17891160)
- Cobalt inhibits the reaction [Methoxamine results in increased vasoconstriction], in Blood Vessels (PMID 6193354)
- Dinoprostone promotes the reaction [Methoxamine results in increased vasoconstriction], in Mesenteric Arteries (PMID 7470747)
- Dinoprost promotes the reaction [Methoxamine results in increased vasoconstriction], in Mesenteric Arteries (PMID 7470747)
- Lanthanum inhibits the reaction [Methoxamine results in increased vasoconstriction], in Blood Vessels (PMID 6193354)
- Methoxamine results in increased vasoconstriction, in Mesenteric Arteries (PMID 17891160, 7470747, 8872063)
- Methoxamine results in increased vasoconstriction, in Aorta (PMID 19338580)
- Methoxamine results in increased vasoconstriction, in Blood Vessels (PMID 6193354)
- Methoxamine results in increased vasoconstriction, in Kidney, Blood Vessels (PMID 8878783)
- NG-Nitroarginine Methyl Ester inhibits the reaction [3-(5-dimethylcarbamoylpent-1-enyl)-N-(2-hydroxy-1-methylethyl)benzamide inhibits the reaction [Methoxamine results in increased vasoconstriction]], in Mesenteric Arteries (PMID 17891160)
- NG-Nitroarginine Methyl Ester promotes the reaction [[Apamin co-treated with Charybdotoxin] inhibits the reaction [3-(5-dimethylcarbamoylpent-1-enyl)-N-(2-hydroxy-1-methylethyl)benzamide inhibits the reaction [Methoxamine results in increased vasoconstriction]]], in Mesenteric Arteries (PMID 17891160)
- Nisoldipine inhibits the reaction [Methoxamine results in increased vasoconstriction], in Blood Vessels (PMID 6193354)
- Nitric Oxide affects the reaction [Methoxamine results in increased vasoconstriction], in Kidney, Blood Vessels (PMID 8878783)
- Prazosin inhibits the reaction [Methoxamine results in increased vasoconstriction], in Blood Vessels (PMID 6193354)
- Propranolol inhibits the reaction [Methoxamine results in increased vasoconstriction], in Mesenteric Arteries (PMID 8872063, 8884459)
- Reserpine promotes the reaction [Dinoprostone promotes the reaction [Methoxamine results in increased vasoconstriction]], in Mesenteric Arteries (PMID 7470747)
- Reserpine promotes the reaction [Dinoprost promotes the reaction [Methoxamine results in increased vasoconstriction]], in Mesenteric Arteries (PMID 7470747)
- Rimonabant inhibits the reaction [3-(5-dimethylcarbamoylpent-1-enyl)-N-(2-hydroxy-1-methylethyl)benzamide inhibits the reaction [Methoxamine results in increased vasoconstriction]], in Mesenteric Arteries (PMID 17891160)
- Sorafenib promotes the reaction [Methoxamine results in increased vasoconstriction], in Aorta (PMID 19338580)
